Automatic matches of the figure's words to Homo sapiens gene names (unchecked): SMAD7, SMAD2, SMAD3
Automatic matches of the figure's words to Mus musculus gene names (unchecked): Smad7, Smad2, Smad3

Caption: Working model of the target interaction axis after SCI After SCI, TGF‐β1 expression was increased, leading to phosphorylation of the Smad2/3 protein, thereby promoting miR‐21a‐5p upregulation. Smad7 is an inhibitor of the TGF‐β pathway that can be inhibited by miR‐21a‐5p. miR‐21a‐5p overexpression alleviates Smad7 inhibition on the TGF‐β pathway. However, the upregulated lncENSMUST00000195880, which binds with miR‐21a‐5p, suppresses this positive feedback loop
Paper: Genome‐wide analysis of acute traumatic spinal cord injury‐related RNA expression profiles and uncovering of a regulatory axis in spinal fibrotic scars. Wenzhao Wang, et al. Cell Prolif. 2021 Jan;54(1):e12951. PMC7791181, F8
Pathway figure: Working model of the target interaction axis after SCI After SCI, TGF‐B1 expression was increased, leading to phosphorylation of the Smad2/3 protein, thereby promoting miR‐21a‐5p upregulation
